SCARNA10 (Homo sapiens): relations recorded in Comparative Toxicogenomics Database

SCARNA10 is affected by Lactic Acid [PMID 30851411]; bisphenol A [PMID 29275510]; cisplatin [PMID 27392435]; doxorubicin [PMID 29803840]; picene [PMID 32251684]; testosterone [PMID 33359661].